Pemetrexed disodium (USAN)
KEGG drug D03828
Also called: Alimta (TN)

[Properties]
- Formula: C20H19N5O6. 2Na
- Exact mass: 471.1131
- Mol weight: 471.37

[Efficacy]
- Antineoplastic, Antimetabolite

[Targets]
- TYMS
- DHFR
- GART

[Pathways of the targets]
- Purine metabolism (hsa00230)
- One carbon pool by folate (hsa00670)
- Folate biosynthesis (hsa00790)

[Class]
- Antineoplastic
- DG02018  Antimetabolite
- DG01978  Folic acid analog

[Classification]
- Anatomical Therapeutic Chemical (ATC) classification > L ANTINEOPLASTIC AND IMMUNOMODULATING AGENTS > L01 ANTINEOPLASTIC AGENTS > L01B ANTIMETABOLITES > L01BA Folic acid analogues > L01BA04 Pemetrexed
- USP drug classification > Antineoplastics > Antimetabolites > Pemetrexed
- Drug groups > Antineoplastic > DG02018  Antimetabolite > DG01978  Folic acid analog > DG00682  Pemetrexed
- Drug classes > Antineoplastic > DG02018  Antimetabolite
- Target-based classification of drugs > Enzymes > Oxidoreductases (EC1) > Dihydrofolate reductase > DHFR
- Target-based classification of drugs > Enzymes > Transferases (EC2) > Methyltransferases > TYMS
- Target-based classification of drugs > Enzymes > Ligases (EC6) > GART > GART

[Comment]
- ATC code: L01BA04
- Chemical structure group: DG00682
- Product (DG00682): D07472<US> D03828<US> D06503<JP/US> D10596<JP/US> D13147<US>

[Cross-references]
- CAS: 150399-23-8
- PubChem: 17397914
- ChEBI: 63722
- LigandBox: D03828
- J-GLOBAL: J1.389.394B
